Pathway figure: Schematic Illustrating Potential Pathways for Glucose Utilization and Energy Production by Tendon Cells
Paper: TGF-β1 or Hypoxia Enhance Glucose Metabolism and Lactate Production via HIF1A Signaling in Tendon Cells. Katie J Sikes, et al. Connect Tissue Res. 2018 Sep;59(5):458-471. PMC6175639, F8
Candidate Homo sapiens genes, from OCR of the figure and alias matching: EGF, SLC2A1, HIF1A, SMAD2, SMAD3, PDK1, LDHA

Caption: Schematic Illustrating Potential Pathways for Glucose Utilization and Energy Production by Tendon Cells. (A) Steady State Metabolism (Pyruvate Supply for Mitochondrial Oxidative Phosphorylation); (B) Hypoxia/HIF1A Induced switch to anaerobic glycolysis, with cytosolic production of lactate from pyruvate; (C) Stress-Induced Aerobic Glycolysis with cytosolic production of lactate from pyruvate. Injury related growth factors such as TGF-βs, EGF and PDGF signal via receptors and cross-talk involving PI3K/AKT and Smads. This results in activation of genes for glucose uptake (Slc2a1), glycolytic production of pyruvate (Pfkp, Aldoa, Pgk1, Pgam1, Eno1, Pkm), conversion of pyruvate to lactate (Ldha) and lactate removal from the cell (Slc16a3). At the same time, Pdk1 expression is activated, which blocks conversion of pyruvate to acetylCoA by Pdh, which thereby prevents usage of glucose for mitochondrial oxidative phosphorylation. (*) Indicates genes and metabolites assayed in the current study. Plus (+) and minus (–) signs denote activation or deactivation of pathway components, respectively. Abbreviations:Glc:glucose;G1P:glucose-1-phosphate; G6P:glucose-6-phosphate ; F6P:fructose-6-phosphate; Gpi1:glucose-phosphate isomerase; Ugp2:UDP-glucose pyrophosphorylase 2; Gfpt: glutamine fructose-6-phosphate transaminase; Ldha ;lactate dehydrogenase A; Pdh: pyruvate dehydrogenase Slc2a1;solute carrier family 2 (facilitated glucose transporter), member 1 ; Slc6a3;solute carrier family 16 (monocarboxylic acid transporters), member 3; RI/II : TGFb1 receptor I & 2 kinases, (blocked by LY2109761).
